Novobiocin biosynthesis (pathway)

ModelSEED model template for microbial. Each reaction is followed by the functional roles that bring it into a model.

DMAPP + p-hydroxyphenylpyruvate <=> PPi + 3-Dimethylallyl-4-hydroxyphenylpyruvate (rxn04578; conditional)
  requires: 4-hydroxyphenylpyruvate 3-dimethylallyltransferase (EC 2.5.1.111)
O2 + 3-Dimethylallyl-4-hydroxyphenylpyruvate <=> CO2 + 3-Dimethylallyl-4-hydroxymandelic acid (rxn04579; gapfilling)
O2 + 3-Dimethylallyl-4-hydroxymandelic acid <=> H2O + CO2 + 3-Dimethylallyl-4-hydroxybenzoate (rxn04580; gapfilling)
Novobiocic acid + dTDP-5-dimethyl-L-lyxose <=> H+ + dTDP + Desmethyldescarbamoylnovobiocin (rxn04586; conditional)
S-Adenosyl-L-methionine + Desmethyldescarbamoylnovobiocin <=> S-Adenosyl-homocysteine + H+ + Descarbamoylnovobiocin (rxn04587; conditional)
  requires: demethyldecarbamoylnovobiocin O-methyltransferase (EC 2.1.1.285)
Carbamoylphosphate + Descarbamoylnovobiocin <=> Phosphate + Novobiocin (rxn04588; conditional)
Chlorobiocic acid + dTDP-5-dimethyl-L-lyxose <=> H+ + dTDP + Novclobiocin 105 (rxn04589; gapfilling)
S-Adenosyl-L-methionine + Novclobiocin 105 <=> S-Adenosyl-homocysteine + H+ + Novclobiocin 104 (rxn04590; gapfilling)
ATP + 3-Amino-4,7-dihydroxy-8-methylcoumarin + 3-Methylpyrrole-2,4-dicarboxylic acid <=> PPi + AMP + Coumeroic acid (rxn04592; gapfilling)
ATP + 3-Amino-4,7-dihydroxy-8-methylcoumarin + Coumeroic acid <=> PPi + AMP + Coumermic acid (rxn04593; gapfilling)
2 S-Adenosyl-L-methionine + Coumermic acid + 2 dTDP-5-dimethyl-L-lyxose <=> 2 S-Adenosyl-homocysteine + 4 H+ + 2 dTDP + Coumermycin D (rxn04584; gapfilling)
FAD + L-Prolyl-[pcp] <=> H+ + FADH2 + 2-Pyrroline-2-carboxyl-[pcp] (rxn07151; gapfilling)